Reaction: a phosphatidate + H(+) + N-octadecanoyl ethanolamine = an N-stearoyl-phosphatidylethanolamine + H2O
Mass and charge balanced.

The same reaction in each source database:
- MetaCyc: an N-stearoyl-phosphatidylethanolamine + H2O => stearoyl ethanolamide + a phosphatidate + H+

Names: N-acetylphosphatidylethanolamine-hydrolyzing phospholipase D
EC numbers: 3.1.4.54 (N-acetylphosphatidylethanolamine-hydrolyzing phospholipase D)
Source identifiers: MetaCyc RXN-20515
MetaNetX MNXR164870
